Organism: Homo sapiens

Regulation collected from pathway and interaction resources:
1. KLRF2 (Killer cell lectin-like receptor subfamily F member 2) acts on [this gene product] [CellPhoneDB, DIP, HINT, IntAct; PMID 24223577, 20194751, 23803857]
2. FOXP3 (Forkhead box protein P3) regulates transcription of [this gene product] [HTRIdb; PMID 20554955]
3. Binding partners, no direction known: [this gene product] [DIP, IntAct; PMID 20194751, 23803857]

Intercellular roles and location: adhesion, cell adhesion, cell surface, cell surface ligand, ligand, plasma membrane, receptor, transmembrane

Target: CLEC2A
Identifier: Q6UVW9
Protein name: C-type lectin domain family 2 member A